isocitrate--homoisocitrate dehydrogenase
KEGG ortholog K17753
Symbol: HICDH
EC: 1.1.1.286

Reactions catalysed
* Isocitrate + NAD+ <=> 2-Oxoglutarate + CO2 + NADH + H+ (R00709)
* Homoisocitrate + NAD+ <=> 2-Oxoadipate + CO2 + NADH + H+ (R01934)
* Oxaloglutarate <=> 2-Oxoadipate + CO2 (R01936)
* Homoisocitrate + NAD+ <=> Oxaloglutarate + NADH + H+ (R04862)

Pathways
* Citrate cycle (TCA cycle) (map00020)
* Lysine biosynthesis (map00300)
* Biosynthesis of secondary metabolites (map01110)
* Microbial metabolism in diverse environments (map01120)
* 2-Oxocarboxylic acid metabolism (map01210)
* Biosynthesis of amino acids (map01230)

Functional classification
* Enzymes > 1. Oxidoreductases > 1.1  Acting on the CH-OH group of donors > 1.1.1  With NAD+ or NADP+ as acceptor > 1.1.1.286  isocitrate---homoisocitrate dehydrogenase

Cross-references
* COG: COG0473
* GO: 0033708

References
* Miyazaki K. Bifunctional isocitrate-homoisocitrate dehydrogenase: a missing link in the evolution of beta-decarboxylating dehydrogenase. Biochem Biophys Res Commun 331:341-6 (2005) doi:10.1016/j.bbrc.2005.03.169
